EC 2.1.1.116: 3'-hydroxy-N-methyl-(S)-coclaurine 4'-O-methyltransferase (BRENDA)
Reaction: S-adenosyl-L-methionine + 3'-hydroxy-N-methyl-(S)-coclaurine = S-adenosyl-L-homocysteine + (S)-reticuline
Class: Transferases > Transferring one-carbon groups > Methyltransferases
Synonyms: (R,S)-3'-hydroxy-N-methylcoclaurine 4'-O-methyltransferase, (S)-3'-hydroxy-N-methylcoclaurine 4'-O-methyltransferase, (S)-3'-hydroxy-N-methylcoclaurine 4-O-methyltransferase, (S)-3'-hydroxy-N-methylcoclaurine-4'-O-methyltransferase, 3'-hydroxy N-methylcoclaurine 4'-O-methyltransferase, 3'-hydroxy-(S)-N-methylcoclaurine-4'-O-methyltransferase, 3'-hydroxy-N-methylcoclaurine 4'-O-methyltransferase, 3-hydroxy-N-methylcoclaurine 4-O-methyltransferase, 4'-OMT, 4'OMT, HOMT, Methyltransferase, (S)-3'-hydroxy-N-methylcoclaurine 4'-, Ps4'OMT, S-Adenosyl-L-methionine: 3'-hydroxy-N-methyl-(S)-coclaurine-4'-O-methyl transferase, S-adenosyl-L-methionine:(R,S)-3'-hydroxy-N-methylcoclaurine 4'-O-methyltransferase, S-adenosyl-L-methionine:3'-hydroxy-N-methylcoclaurine 4'-O-methyltransferase, SAM:3'-hydroxy-N-methyl-(S)-coclaurine-4'-O-methyltransferase
BRENDA pathways: (S)-reticuline biosynthesis
KEGG pathways: Biosynthesis of secondary metabolites; Isoquinoline alkaloid biosynthesis
MetaCyc pathways: (S)-reticuline biosynthesis I; papaverine biosynthesis

Protein:
- Berberis koetineana, Papaver somniferum, Eschscholzia californica, Coptis japonica [Frenzel 1990, Weid 2004, Inui 2007, Cho 2007, Cho 2008, Apuya 2008, Kato 2007]
- cultivar BR086; Papaver somniferum [Pathak 2013]
- cultivars Louisiana and Marianne; Papaver somniferum [Samanani 2006]
- opium poppy; Papaver somniferum [Desgagne-Penix 2012]
- varieties Paso Munich, Noscapine and NOPA; Papaver somniferum [Ziegler 2005]
- 4'OMT2 (Q7XB10); Papaver somniferum [Galanie 2015]
- 4'OMT2 (Q7XB10), 4'OMT1 (Q7XB11) (4'OMT2 (Q7XB10): Ps4'OMT2; 4'OMT1 (Q7XB11): Ps4'OMT1); Papaver somniferum [Facchini 2003]
- B6RJT5; Coptis chinensis [Zhu 2014]
- Q9LEL5; Coptis japonica [Inui 2007]

Natural substrates and products:
- the enzyme is central to the biosynthesis of tetrahydroisoquinoline-derived alkaloids; Papaver somniferum [Weid 2004]
- S-adenosyl-L-homocysteine + (S)-reticuline -> S-adenosyl-L-methionine + 3'-hydroxy-N-methyl-(S)-coclaurine; Eschscholzia californica, Coptis japonica [Inui 2007, Cho 2007]
- S-Adenosyl-L-methionine + 3'-hydroxy-N-methyl-(S)-coclaurine -> ? (the enzyme catalyzes the last step in (S)-reticuline biosynthesis); Berberis koetineana [Frenzel 1990]
- S-Adenosyl-L-methionine + 3'-hydroxy-N-methyl-(S)-coclaurine -> S-Adenosyl-L-homocysteine + (S)-reticuline; Coptis japonica, Eschscholzia californica, Papaver somniferum, Coptis chinensis [Inui 2007, Cho 2008, Apuya 2008, Kato 2007, Zhu 2014, Pathak 2013]

Substrates and products:
- no activity with norcoclaurine, coclaurine, N-methylcoclaurine, reticuline, scoulerine, and tetrahydrocolumbamine; Coptis chinensis [Zhu 2014]
- only tetrahydroxylated tetrahydrobenzylisoquinolines are accepted as substrates, methylation is tolerated only at the 6-hydroxy position, no methylation when catechol and guaiacol or the phenylpropanoids caffeic and ferulic acid are used as substrate; Papaver somniferum [Ziegler 2005]
- S-adenosyl-L-methionine + (R,S)-3'-hydroxy-N-methylcoclaurine -> ?; Papaver somniferum [Ziegler 2005]
- S-adenosyl-L-methionine + (R,S)-6-O-methylnorlaudanosoline -> ?; Papaver somniferum [Ziegler 2005]
- S-Adenosyl-L-methionine + (R,S)-7-O-methyllaudanosoline -> S-Adenosyl-L-homocysteine + norprotosinomenine (93% of the activity relative to 3'-hydroxy-N-methyl-(S)-coclaurine); Berberis koetineana [Frenzel 1990]
- S-adenosyl-L-methionine + (R,S)-laudanosoline -> ?; Papaver somniferum [Ziegler 2005]
- S-Adenosyl-L-methionine + (R,S)-laudanosoline -> S-Adenosyl-L-homocysteine + 4'-O-methyllaudanosoline (84% of the activity relative to 3'-hydroxy-N-methyl-(S)-coclaurine); Berberis koetineana [Frenzel 1990]
- S-adenosyl-L-methionine + (R,S)-norlaudanosoline -> ?; Papaver somniferum [Ziegler 2005]
- S-Adenosyl-L-methionine + (S)-3'-hydroxy-coclaurine -> S-Adenosyl-L-homocysteine + (S)-norreticuline (10% of the activity relative to 3'-hydroxy-N-methyl-(S)-coclaurine); Berberis koetineana [Frenzel 1990]
- S-Adenosyl-L-methionine + 3'-hydroxy-N-methyl-(S)-coclaurine -> S-Adenosyl-L-homocysteine + (S)-reticuline; Berberis koetineana [Frenzel 1990]

Activators (+):
- methyl jasmonate; Eschscholzia californica [Cho 2007]
- methyl jasmonate (4'OMT is rapidly induced with high levels of expression at 6-12 h after methyl jasmonate treatment); Eschscholzia californica [Cho 2008]
- salicylic acid; Eschscholzia californica [Cho 2007]
- salicylic acid (salicylic acid induces a delayed accumulation of 4'OMT); Eschscholzia californica [Cho 2008]
- WRKY1 (CjWRKY1 is a necessary regulator to control overall gene expression in berberine biosynthesis); Coptis japonica [Kato 2007]
- yeast extract (yeast extract induces a delayed accumulation of 4'OMT); Eschscholzia californica [Cho 2008]

Inhibitors (-):
- (R)-3'-Hydroxy-coclaurine; Berberis koetineana [Frenzel 1990]
- (S)-3'-hydroxy-coclaurine; Berberis koetineana [Frenzel 1990]
- (S)-norreticuline; Berberis koetineana [Frenzel 1990]
- (S)-reticuline; Berberis koetineana [Frenzel 1990]
- 3'-Hydroxy-N-methyl-(R)-coclaurine; Berberis koetineana [Frenzel 1990]
- Berberine; Berberis koetineana [Frenzel 1990]
- Jatrorrhizine; Berberis koetineana [Frenzel 1990]

KM:
- 0.0045 mM for 3'-hydroxy-N-methyl-(S)-coclaurine; Berberis koetineana [Frenzel 1990]
- 0.03 mM for S-adenosyl-L-methionine; Berberis koetineana [Frenzel 1990]
- 0.031 mM for (R,S)-6-O-methylnorlaudanosoline; Papaver somniferum [Ziegler 2005]
- 0.037 mM for (R,S)-norlaudanosoline; Papaver somniferum [Ziegler 2005]
- 0.039 mM for (R,S)-laudanosoline; Papaver somniferum [Ziegler 2005]
- 0.081 mM for (R,S)-3'-hydroxy-N-methylcoclaurine; Papaver somniferum [Ziegler 2005]
- 0.136 mM for S-adenosyl-L-methionine (with (R,S)-norlaudanosoline as substrate); Papaver somniferum [Ziegler 2005]
- 0.179 mM for S-adenosyl-L-methionine (with (R,S)-6-O-methylnorlaudanosoline as substrate); Papaver somniferum [Ziegler 2005]

Function:
- malfunction (suppression of the gene encoding (S)-3'-hydroxy-N-methylcoclaurine 4-O-methyltransferase reduces papaverine content in opium poppy); Papaver somniferum [Desgagne-Penix 2012]
- metabolism (essential enzyme in the berberine biosynthetic pathway); Coptis chinensis [Zhu 2014]

Localisation:
- cytoplasm; Papaver somniferum [Samanani 2006]
- protoplast; Coptis japonica [Kato 2007]

Source tissue:
- cell culture; Berberis koetineana [Frenzel 1990]
- flower bud (higher levels of 4'OMT mRNA in cultivar Marianne, compared with cultivar Louisiana); Papaver somniferum [Samanani 2006]
- hypocotyl; Papaver somniferum [Samanani 2006]
- leaf (lowest gene transcripts); Papaver somniferum [Samanani 2006]
- parenchymal cell; Papaver somniferum [Weid 2004]
- pericycle; Papaver somniferum [Weid 2004]
- phloem (restricted to sieve elements adjacent or proximal to laticifers); Papaver somniferum [Samanani 2006]
- plant capsule (predominantly in parenchyma cells within the vascular bundle); Papaver somniferum [Weid 2004]
- root (4'OMT mRNA level is comparatively low); Papaver somniferum [Facchini 2003]
- root (highest gene transcripts); Papaver somniferum [Samanani 2006]
- root (in developing root tip the enzyme is found in the pericycle of the stele); Papaver somniferum [Weid 2004]
- seedling; Coptis japonica, Papaver somniferum [Inui 2007, Ziegler 2005]
- seedling (abundance of the enzyme increases rapidly between 1 and 3 days after seed germination); Papaver somniferum [Samanani 2006]
- stem (highest gene transcripts and levels of protein); Papaver somniferum [Samanani 2006]
- stem (predominantly in parenchyma cells within the vascular bundle); Papaver somniferum [Weid 2004]

Subunits:
- homodimer (2 * 42500, SDS-PAGE, 2 * 39800, sequence analysis); Papaver somniferum [Ziegler 2005]
- monomer (1 * 40000, SDS-PAGE); Berberis koetineana [Frenzel 1990]

Molecular weight:
- 39400 Da (immunoblot analysis); Papaver somniferum [Samanani 2006]
- 39800 Da (2 * 42500, SDS-PAGE, 2 * 39800, sequence analysis); Papaver somniferum [Ziegler 2005]
- 40000 Da (1 * 40000, SDS-PAGE); Berberis koetineana [Frenzel 1990]
- 42500 Da (2 * 42500, SDS-PAGE, 2 * 39800, sequence analysis); Papaver somniferum [Ziegler 2005]
- 51000 Da (gel filtration); Berberis koetineana [Frenzel 1990]
- 75000 Da (gel filtration); Papaver somniferum [Ziegler 2005]

pH optimum:
- 5.5 (culture condition for Eschscholzia californica); Eschscholzia californica [Cho 2007]
- 7 (with (R,S)-3'-hydroxy-N-methylcoclaurine as substrate); Papaver somniferum [Ziegler 2005]
- 7.5 (OMT enzyme assay); Eschscholzia californica, Coptis japonica [Inui 2007]
- 8.3-8.5; Berberis koetineana [Frenzel 1990]

pH range:
- 7-9 (about 50% of maximal activity at pH 7 and at pH 9); Berberis koetineana [Frenzel 1990]

Temperature optimum:
- 24 °C (culture condition for Eschscholzia californica); Eschscholzia californica [Cho 2007]
- 25 °C (culture condition for Coptis japonica); Coptis japonica [Kato 2007]
- 30 °C (OMT enzyme assay); Eschscholzia californica, Coptis japonica [Inui 2007]
- 35-40 °C; Berberis koetineana [Frenzel 1990]
- 40 °C (with (R,S)-3'-hydroxy-N-methylcoclaurine as substrate); Papaver somniferum [Ziegler 2005]

Thermal stability:
- 20 °C (half-life: 3 days); Berberis koetineana [Frenzel 1990]
- 6 °C (half-life: 15 days); Berberis koetineana [Frenzel 1990]

Storage:
- -20°C, 20% glycerol, stable for more than 1 year; Berberis koetineana [Frenzel 1990]

Cloning:
- canadine-producing Saccharomyces cerevisiae strain harbors expression cassettes for seven heterologous enzymes: Papaper somniferum norcoclaurine 6-O-methyltransferase (Ps6OMT), Papaver somniferum 3'-hydroxy-N-methylcoclaurine 4'-O-methyltransferase 2 (Ps4'OMT), Papapver somniferum coclaurine N-methyltransferase (PsCNMT), Papaver somniferum berberine bridge enzyme (PsBBE), Thalictrum flavum scoulerine 9-O-methyltransferase (TfS9OMT), Thalictrum flavum canadine synthase (TfCAS), and Arabidopsis thaliana cytochrome P450 reductase 1 (CPR). The expression cassettes for the methyltransferases Ps6OMT, PsCNMT, and Ps4'OMT and the cytochrome P450 reductase CPR were chromosomally integrated, TfS9OMT and TfCAS are expressed from a high-copy plasmid, and PsBBE is expressed from a second high-copy plasmid; Papaver somniferum [Galanie 2015]
- full-length cDNA of Coptis japonica 4'OMT is cloned into the binary vector pBITXEl2 for introduction into Agrobacterium tumefaciens, for infection Eschscholzia californica seedlings are co-cultured with Agrobacterium tumefaciens; Coptis japonica [Inui 2007]
- into pRSETB and introduced into Escherichia coli strain ER2566 pLys S; Papaver somniferum [Samanani 2006]
- into the pET-21d vector for expression in Escherichia coli BL21DE3 cells; Coptis japonica [Inui 2007]
- into the pET-41a+ vector for expression in Escherichia coli BL21DE3 cells; Eschscholzia californica [Inui 2007]
- into vector pQE31 containing six histidines as an N-terminal tag and overexpressed in Escherichia coli SG13009; Papaver somniferum [Ziegler 2005]
- isolation of molecular clone; Papaver somniferum [Facchini 2003]

Purification:
- by Ni2+ affinity chromatography; Papaver somniferum [Samanani 2006]
- Eschscholtzia californica cells are frozen using liquid nitrogen and suspended in protein extraction buffer, the supernatant is collected after centrifugation, protein samples are fractionated by SDS-PAGE; Eschscholzia californica [Cho 2008]
- Eschscholtzia californica cells are frozen using liquid nitrogen and then homogenized, proteins are isolated in an extraction buffer and centrifuged, proteins are separated using SDS-PAGE; Eschscholzia californica [Cho 2007]
- on cobalt affinity column; Papaver somniferum [Ziegler 2005]

Application:
- localization of seven biosynthetic enzymes to the sieve elements, unique, cell type-specific biosynthesis of benzylisoquinoline alkaloids in the opium poppy; Papaver somniferum [Samanani 2006]
- the fragment A11A1 with increased expression in Papaver somniferum plants compared to other Papaver species shows the highest homology (75% identity on protein level) to the 4'-OMT from Coptis japonica; Papaver somniferum [Ziegler 2005]
- medicine (a Saccharomyces cerevisiae strain is engineered to express seven heterologous enzymes (Papaper somniferum norcoclaurine 6-O-methyltransferase (Ps6OMT), Papaver somniferum 3'-hydroxy-N-methylcoclaurine 4'-O-methyltransferase 2 (Ps4'OMT), Papapver somniferum coclaurine N-methyltransferase (PsCNMT), Papaver somniferum berberine bridge enzyme (PsBBE), Thalictrum flavum scoulerine 9-O-methyltransferase (TfS9OMT), Thalictrum flavum canadine synthase (TfCAS), and Arabidopsis thaliana cytochrome P450 reductase 1 (CPR)), resulting in protoberberine alkaloid production from a simple benzylisoquinoline alkaloid precursor. A number of strategies are implemented to improve flux through the pathway, including enzyme variant screening, genetic copy number variation, and culture optimization. This leads to an over 70-fold increase in canadine titer up to 1.8 mg/l. Increased canadine titers enable extension of the pathway to produce berberine, a major constituent of several traditional medicines in a microbial host. This strain is viable at pilot scale); Papaver somniferum [Galanie 2015]

Names used:
- (R,S)-3'-hydroxy-N-methylcoclaurine 4'-O-methyltransferase; Papaver somniferum [Weid 2004]
- (S)-3'-hydroxy-N-methylcoclaurine 4'-O-methyltransferase; Papaver somniferum [Pathak 2013]
- (S)-3'-hydroxy-N-methylcoclaurine 4-O-methyltransferase; Papaver somniferum [Desgagne-Penix 2012]
- (S)-3'-hydroxy-N-methylcoclaurine-4'-O-methyltransferase; Papaver somniferum [Samanani 2006]
- 3'-hydroxy N-methylcoclaurine 4'-O-methyltransferase; Coptis japonica [Kato 2007]
- 3'-hydroxy-(S)-N-methylcoclaurine-4'-O-methyltransferase; Eschscholzia californica [Cho 2007, Cho 2008]
- 3'-hydroxy-N-methylcoclaurine 4'-O-methyltransferase; Eschscholzia californica, Coptis japonica [Inui 2007]
- 3-hydroxy-N-methylcoclaurine 4-O-methyltransferase; Coptis chinensis [Zhu 2014]
- 4'-OMT; Papaver somniferum [Ziegler 2005]
- 4'OMT; Papaver somniferum, Eschscholzia californica, Coptis japonica [Facchini 2003, Samanani 2006, Inui 2007, Cho 2007, Cho 2008, Kato 2007, Pathak 2013]
- HOMT; Coptis chinensis [Zhu 2014]
- Ps4'OMT; Papaver somniferum [Apuya 2008]
- S-adenosyl-L-methionine:(R,S)-3'-hydroxy-N-methylcoclaurine 4'-O-methyltransferase; Papaver somniferum [Ziegler 2005]
- S-adenosyl-L-methionine:3'-hydroxy-N-methylcoclaurine 4'-O-methyltransferase; Papaver somniferum [Apuya 2008]

References:
[Frenzel 1990] Frenzel, T.; Zenk, M.H. S-Adenosyl-L-methionine: 3'-hydroxy-N-methyl-(S)-coclaurine-4'-O-methyl transferase, a regio- and stereoselective enzyme of the (S)-reticuline pathway (1990), Phytochemistry, 29, 3505-3511.
[Weid 2004] Weid, M.; Ziegler, J.; Kutchan, T.M. The roles of latex and the vascular bundle in morphine biosynthesis in the opium poppy, Papaver somniferum (2004), Proc. Natl. Acad. Sci. USA, 101, 13957-13962.
[Facchini 2003] Facchini, P.J.; Park, S.U. Developmental and inducible accumulation of gene transcripts involved in alkaloid biosynthesis in opium poppy (2003), Phytochemistry, 64, 177-186.
[Samanani 2006] Samanani, N.; Alcantara, J.; Bourgault, R.; Zulak, K.G.; Facchini, P.J. The role of phloem sieve elements and laticifers in the biosynthesis and accumulation of alkaloids in opium poppy (2006), Plant J., 47, 547-563.
[Inui 2007] Inui, T.; Tamura, K.; Fujii, N.; Morishige, T.; Sato, F. Overexpression of Coptis japonica norcoclaurine 6-O-methyltransferase overcomes the rate-limiting step in Benzylisoquinoline alkaloid biosynthesis in cultured Eschscholzia californica (2007), Plant Cell Physiol., 48, 252-262.
[Ziegler 2005] Ziegler, J.; Diaz-Chavez, M.L.; Kramell, R.; Ammer, C.; Kutchan, T.M. Comparative macroarray analysis of morphine containing Papaver somniferum and eight morphine free Papaver species identifies an O-methyltransferase involved in benzylisoquinoline biosynthesis (2005), Planta, 222, 458-471.
[Cho 2007] Cho, H.; Lee-Parsons, C.W.; Yoon, S.H.; Rhee, H.S.; Park, J.M. Enhanced benzophenanthridine alkaloid production and protein expression with combined elicitor in Eschscholtzia californica suspension cultures (2007), Biotechnol. Lett., 29, 2001-2005.
[Cho 2008] Cho, H.Y.; Son, S.Y.; Rhee, H.S.; Yoon, S.Y.; Lee-Parsons, C.W.; Park, J.M. Synergistic effects of sequential treatment with methyl jasmonate, salicylic acid and yeast extract on benzophenanthridine alkaloid accumulation and protein expression in Eschscholtzia californica suspension cultures (2008), J. Biotechnol., 135, 117-122.
[Apuya 2008] Apuya, N.R.; Park, J.H.; Zhang, L.; Ahyow, M.; Davidow, P.; Van Fleet, J.; Rarang, J.C.; Hippley, M.; Johnson, T.W.; Yoo, H.D.; Trieu, A.; Krueger, S.; Wu, C.Y.; Lu, Y.P.; Flavell, R.B.; Bobzin, S.C. Enhancement of alkaloid production in opium and California poppy by transactivation using heterologous regulatory factors (2008), Plant Biotechnol. J., 6, 160-175.
[Kato 2007] Kato, N.; Dubouzet, E.; Kokabu, Y.; Yoshida, S.; Taniguchi, Y.; Dubouzet, J.G.; Yazaki, K.; Sato, F. Identification of a WRKY protein as a transcriptional regulator of benzylisoquinoline alkaloid biosynthesis in Coptis japonica (2007), Plant Cell Physiol., 48, 8-18.
[Desgagne-Penix 2012] Desgagne-Penix, I.; Facchini, P. Systematic silencing of benzylisoquinoline alkaloid biosynthetic genes reveals the major route to papaverine in opium poppy (2012), Plant J., 72, 331-344.
[Zhu 2014] Zhu, Q.; Zhu, M.; Fan, G.; Zou, J.; Feng, P.; Liu, Z.; Wang, W. Molecular modeling and docking studies of 3-hydroxy-N-methylcoclaurine 4-O-methyltransferase from Coptis chinensis (2014), Bull. Korean Chem. Soc., 35, 62-68.
[Pathak 2013] Pathak, S.; Lakhwani, D.; Gupta, P.; Mishra, B.; Shukla, S.; Asif, M.; Trivedi, P. Comparative transcriptome analysis using high papaverine mutant of Papaver somniferum reveals pathway and uncharacterized steps of papaverine biosynthesis (2013), PLoS ONE, 8, e65622.
[Galanie 2015] Galanie, S.; Smolke, C. Optimization of yeast-based production of medicinal protoberberine alkaloids (2015), Microb. Cell Fact., 14, 144 .